GTF2IP4 (Homo sapiens): relations recorded in Comparative Toxicogenomics Database

GTF2IP4 is affected by N,N-diethyl-m-toluamide [PMID 28991164]; doxorubicin [PMID 29803840]; fipronil [PMID 28991164]; sunitinib [PMID 31533062].